Operon: osmB
Organism: Escherichia coli K-12 MG1655
Source: RegulonDB 14.5
Location: 1343110-1343328, reverse strand
Promoter sequences: the transcription start is the capital letter

Genes in order:
1. osmB (b1283): osmotically-inducible lipoprotein OsmB

Transcription units:
- osmB, from promoter osmBp (sigma38), start -41 from osmB, sequence gcgcgagcagatttcacggaataatttcaccagacttattcttagctattatagttatagAgagcttacttccgtgaatca. Weak evidence, PMID 2644204, 23421615.
- osmB, from promoter osmBp1 (sigma38), start -148 from osmB, sequence ctggttgataattaagactatttacctgttattaacactctcaagatataaaattattatCagcgatataacaggaagtca; activated by RcsB-phosphorylated, ppGpp. Weak evidence, PMID 2644204, 23421615.
- osmB, from promoter osmBp2 (sigma70), start -41 from osmB, sequence gcgcgagcagatttcacggaataatttcaccagacttattcttagctattatagttatagAgagcttacttccgtgaatca. Weak evidence, PMID 2644204, 23421615.
